MAML2 (Homo sapiens): relations recorded in Comparative Toxicogenomics Database
Gene-to-gene relations here were derived automatically, often by joining two papers through a shared chemical. They need not mean that one gene acts on the other.

MAML2 has its expression controlled by NOG [PMID 27188386]; PPARA [PMID 19710929]; TGFB1 [PMID 30165855].
MAML2 is affected by (-)-epigallocatechin 3-gallate [PMID 22079256]; 17beta-estradiol [PMID 30165855, 31614463]; 2,3,7,8-tetrachlorodibenzodioxine [PMID 20106945, 21632981, 32109520]; 5-fluorouracil [PMID 16510598]; Arsenic [PMID 25304211]; Copper [PMID 20971185]; Delta(9)-tetrahydrocannabinol [PMID 29691375]; Licochalcone B [PMID 33647349]; N(alpha)-methyl-L-tryptophan [PMID 31054353]; aristolochic acid A [PMID 33212167]; benzo[a]pyrene [PMID 20106945, 21569818, 21632981, 27901495, 30453624]; benzo[a]pyrene diol epoxide I [PMID 19150397, 20018196, 20382639]; bisphenol A [PMID 31601247]; cadmium atom [PMID 35301059]; caffeine [PMID 35688186]; cisplatin [PMID 21603599, 27392435]; cobalt dichloride [PMID 19320972]; crocidolite asbestos [PMID 17331233]; cyclosporin A [PMID 25562108]; dorsomorphin [PMID 27188386]; doxorubicin [PMID 29803840]; entinostat [PMID 26272509, 27188386]; formaldehyde [PMID 20655997]; leflunomide [PMID 28988120]; methyl methanesulfonate [PMID 23649840].
MAML2 is affected by methylarsonous acid [PMID 23487506]; methylisothiazolinone [PMID 31629900]; methylmercury chloride [PMID 28001369]; nickel atom [PMID 25583101]; phenylmercury acetate [PMID 26272509, 27188386]; pirinixic acid [PMID 19710929]; potassium chromate [PMID 22079256]; sunitinib [PMID 31533062]; trichostatin A [PMID 26272509, 27188386]; tris(2-butoxyethyl) phosphate [PMID 29024780]; valproic acid [PMID 24935251, 28001369]; vorinostat [PMID 27188386].